An enzyme

Reaction
* (1) 2 S-adenosyl-L-methionine + adenine2503 in 23S rRNA + 2 reduced [2Fe-2S] ferredoxin = S-adenosyl-L-homocysteine + L-methionine + 5'-deoxyadenosine + 2-methyladenine2503 in 23S rRNA + 2 oxidized [2Fe-2S] ferredoxin
* (2) 2 S-adenosyl-L-methionine + adenine37 in tRNA + 2 reduced [2Fe-2S] ferredoxin = S-adenosyl-L-homocysteine + L-methionine + 5'-deoxyadenosine + 2-methyladenine37 in tRNA + 2 oxidized [2Fe-2S] ferredoxin

Substrates
* S-adenosyl-L-methionine; adenine2503 in 23S rRNA; reduced [2Fe-2S] ferredoxin; adenine37 in tRNA

Products
* S-adenosyl-L-homocysteine; L-methionine; 5'-deoxyadenosine; 2-methyladenine2503 in 23S rRNA; oxidized [2Fe-2S] ferredoxin; 2-methyladenine37 in tRNA

Name of this enzyme: 23S rRNA (adenine2503-C2)-methyltransferase
EC 2.1.1.192
Class: Transferases > Transferring one-carbon groups > Methyltransferases
Systematic name: S-adenosyl-L-methionine:23S rRNA (adenine2503-C2)-methyltransferase
Also called: RlmN; YfgB; Cfr

Comment
* Contains an [4Fe-4S] cluster [2]. This enzyme is a member of the 'AdoMet radical' (radical SAM) family. S-Adenosyl-L-methionine acts as both a radical generator and as the source of the appended methyl group. RlmN first transfers an CH2 group to a conserved cysteine (Cys355 in Escherichia coli) [6], the generated radical from a second S-adenosyl-L-methionine then attacks the methyl group, exctracting a hydrogen. The formed radical forms a covalent intermediate with the adenine group of the tRNA [9]. RlmN is an endogenous enzyme used by the cell to refine functions of the ribosome in protein synthesis [2]. The enzyme methylates adenosine by a radical mechanism with CH2 from the S-adenosyl-L-methionine and retention of the hydrogen at C-2 of adenosine2503 of 23S rRNA. It will also methylate 8-methyladenosine2503 of 23S rRNA. cf. EC 2.1.1.224 [23S rRNA (adenine2503-C8)-methyltransferase].

Orthologs
* 23S rRNA (adenine2503-C2)-methyltransferase (rlmN, K06941): Arabidopsis AT1G60230, AT2G39670; E. coli rlmN

History
* EC 2.1.1.192 created 2010, modified 2011, modified 2014

References
* Toh SM et al. The methyltransferase YfgB/RlmN is responsible for modification of adenosine 2503 in 23S rRNA. RNA 14:98-106 (2008) PMID:18025251
* Yan F et al. RlmN and Cfr are radical SAM enzymes involved in methylation of ribosomal RNA. J Am Chem Soc 132:3953-64 (2010) PMID:20184321
* Yan F and Fujimori DG. RNA methylation by radical SAM enzymes RlmN and Cfr proceeds via methylene transfer and hydride shift. Proc Natl Acad Sci U S A 108:3930-4 (2011) PMID:21368151
* Grove TL et al. A radically different mechanism for S-adenosylmethionine-dependent methyltransferases. Science 332:604-7 (2011) PMID:21415317
* Boal AK et al. Structural basis for methyl transfer by a radical SAM enzyme. Science 332:1089-92 (2011) PMID:21527678
* Grove TL et al. Cfr and RlmN contain a single [4Fe-4S] cluster, which directs two distinct reactivities for S-adenosylmethionine: methyl transfer by SN2 displacement and radical generation. J Am Chem Soc 133:19586-9 (2011) PMID:21916495
* McCusker KP et al. Covalent intermediate in the catalytic mechanism of the radical S-adenosyl-L-methionine methyl synthase RlmN trapped by mutagenesis. J Am Chem Soc 134:18074-81 (2012) PMID:23088750
* Benitez-Paez A et al. The Escherichia coli RlmN methyltransferase is a dual-specificity enzyme that modifies both rRNA and tRNA and controls translational accuracy. RNA 18:1783-95 (2012) PMID:22891362
* Silakov A et al. Characterization of a cross-linked protein-nucleic acid substrate radical in the  reaction catalyzed by RlmN. J Am Chem Soc 136:8221-8 (2014) PMID:24806349
